enzalutamide
organism not stated, Comparative Toxicogenomics Database, MeSH C540278

Enzalutamide binds to protein:
- AR (PMID 31538772)

Interactions in context:
- AR protein mutant form results in decreased susceptibility to enzalutamide (PMID 28757136)
